Pathway figure: Antimicrobial peptides and gut microbiota in homeostasis and pathology
Paper: Antimicrobial peptides and gut microbiota in homeostasis and pathology. Maureen J Ostaff, et al. EMBO Mol Med. 2013 Oct;5(10):1465-1483. PMC3799574, F2
Candidate Homo sapiens genes, from OCR of the figure and alias matching: DEFB4A, WNT7A, WNT2, DEFB1, WNT6, WNT3, WNT2B, WNT7B, WNT8A, WNT10A, WNT4, WNT11, WNT9B, NOTCH4, WNT10B, WNT5B, NOTCH1, WNT8B, WNT5A, WNT16, NOTCH3, WNT3A, WNT9A, NOTCH2, WNT1

Caption: IBD is characterized by mucosal adherent bacteria and the induction of continuous and overshooting immune responses against normally commensal gut microbiota. Different defects in the intestinal barrier integrity, which affect the innate immune system, are linked to specific subgroups of IBD. Small intestinal CD is associated with defects in Paneth cell antimicrobial defense, which includes reduced α-defensin expression and Impairments in the Wnt pathway. In the colon, Crohn's disease is characterized by reduced inducability of HBD2 as well as diminished constitutive expression of HBD1 and the HBD1 reducing, and thereby activating thioredoxin. UC on the other hand shows an impaired inflammation associated induction of factors, which are important for goblet cell differenciation, which affects the mucus layer effectiveness. Such defects in the first line of mucosal defense can result in mucosal adherent bacteria as well as microbial translocations, which then promote ongoing inflammatory and adaptive immune responses.
